A human disease entry

This disease is Biliary atresia.
KEGG disease H01855
Category: Congenital malformation

Biliary atresia (BA) is a congenital, fibro-obliterative obstructive cholangiopathy. It can be a devastating disease in infants invariably leading, if untreated, to cirrhosis, liver failure and death. Patients will be jaundiced and will have pale stools and dark urine. This is due to the inability to excrete conjugated bilirubin into the gastrointestinal tract, which is then excreted into the urine causing its color to darken. The cause of BA is not known with any degree of certainty, though there are a number of hypotheses. One prominent theory regarding the pathogenesis is that bile duct injury is initially caused by a viral infection, and then perpetuated by an autoimmune disorder. Surgical drainage, the only effective intervention, is successful only half of the time. Approximately 80% of patients require one or more liver transplantations with the associated morbidity and mortality issues caused by life-long transplant-related immunosuppression.

Classification:
* Human diseases in ICD-11 classification > 20 Developmental anomalies > Structural developmental anomalies primarily affecting one body system > Structural developmental anomalies of the liver, biliary tract, pancreas or spleen > LB20  Structural developmental anomalies of gallbladder, bile ducts or liver

Cross-references:
* ICD-11: LB20.21
* MeSH: D001656
* OMIM: 210500

References:
* Zagory JA et al. Recent advances in the pathogenesis and management of biliary atresia. Curr Opin Pediatr 27:389-94 (2015) doi:10.1097/MOP.0000000000000214
* Davenport M. Biliary atresia. Semin Pediatr Surg 14:42-8 (2005) doi:10.1053/j.sempedsurg.2004.10.024
